Pathway: ectoine biosynthesis
Organism: Saccharophagus degradans (strain 2-40 / ATCC 43961 / DSM 17024)

Class: Amine and polyamine biosynthesis

Sub-pathway: L-ectoine from L-aspartate 4-semialdehyde
Step 3 of 3: L-ectoine synthase, gene ectC (Sde_1191), UniProt Q21LH6, EC 4.2.1.108
  (2S)-4-acetamido-2-aminobutanoate = L-ectoine + H2O [RHEA:17281]
  Evidence for the pathway: by sequence model
